# MT-CO1 (mitochondrially encoded cytochrome c oxidase I)

Organism: Homo sapiens
Source: PhosphoSitePlus regulatory sites

Modified sites with a known effect (4):
- K13 acetylation: WLFSTNHkDIGTLYL | process: apoptosis, induced | note: mutant sites were found to significantly suppressed the AAPH-evoked increase in both ROS level and apoptosis | PMID 31647884
- K264 acetylation: IVTYYSGkKEPFGYM | process: apoptosis, induced | note: mutant sites were found to significantly suppressed the AAPH-evoked increase in both ROS level and apoptosis | PMID 31647884
- K319 acetylation: IAIPTGVkVFSWLAT | process: apoptosis, induced | note: mutant sites were found to significantly suppressed the AAPH-evoked increase in both ROS level and apoptosis | PMID 31647884
- K481 acetylation: EAFASKRkVLMVEEP | process: apoptosis, induced | note: mutant sites were found to significantly suppressed the AAPH-evoked increase in both ROS level and apoptosis | PMID 31647884

Protein type: EC 1.9.3.1; Energy Metabolism - oxidative phosphorylation; Membrane protein, integral; Membrane protein, multi-pass; Mitochondrial; Oxidoreductase
UniProt: P00395
